Organism: Homo sapiens
Source: CollecTRI2
Regulator class: transcription cofactor
Content: signed links from curated resources and from text mining of abstracts (ExTRI2); counts in brackets are statements of an increase or a decrease

Activated targets (66):
- AHR (aryl hydrocarbon receptor): ExTRI2; PMID 17560011
- APP (amyloid beta precursor protein): ExTRI2; PMID 26458322
- BAK1 (BCL2 antagonist/killer 1): ExTRI2; PMID 16598301
- BDNF (brain derived neurotrophic factor): ExTRI2; PMID 18040799
- CAT (catalase): ExTRI2; PMID 8545124
- CCND1 (cyclin D1): ExTRI2; PMID 23223432, 33201243
- CCND3 (cyclin D3): ExTRI2; PMID 14747476
- CCNE2 (cyclin E2): ExTRI2; PMID 30569130
- CD14 (CD14 molecule): ExTRI2; PMID 27085528
- CD200R1 (CD200 receptor 1): ExTRI2 (4 up, 0 down); PMID 23097187
- CD48 (CD48 molecule): ExTRI2 (2 up, 0 down); PMID 33225787
- CDK4 (cyclin dependent kinase 4): ExTRI2; PMID 24586690
- CDKN1A (cyclin dependent kinase inhibitor 1A): ExTRI2 (6 up, 2 down); PMID 18790797, 17284535, 33084222
- CDKN1B (cyclin dependent kinase inhibitor 1B): ExTRI2 (2 up, 0 down); PMID 16741927
- CSF3 (colony stimulating factor 3): ExTRI2; PMID 12944913
- CSF3R (colony stimulating factor 3 receptor): ExTRI2 (7 up, 1 down); PMID 10891464, 15223604, 16791271, 12944913, 18687517
- CTNNB1 (catenin beta 1): ExTRI2 (2 up, 0 down); PMID 31119862, 21811629
- CXCL8 (C-X-C motif chemokine ligand 8): ExTRI2 (2 up, 0 down); PMID 32071087, 30569130
- CYP1A1 (cytochrome P450 family 1 subfamily A member 1): ExTRI2 (3 up, 0 down); PMID 17560011
- DNMT3A (DNA methyltransferase 3 alpha): ExTRI2 (3 up, 0 down); PMID 25727291, 33958724, 23223432, 33201243
- FAS (Fas cell surface death receptor): ExTRI2; PMID 16598301
- FASTKD4 (FASTK mitochondrial RNA regulator 4): ExTRI2; PMID 30569130
- FLT3 (fms related receptor tyrosine kinase 3): ExTRI2; PMID 37341821, 25338557, 16025155
- FOXO4 (forkhead box O4): ExTRI2; PMID 30569130
- GJA1 (gap junction protein alpha 1): ExTRI2 (6 up, 0 down); PMID 17367753, 16741927
- HES5 (hes family bHLH transcription factor 5): ExTRI2; PMID 17058450
- ING4 (inhibitor of growth family member 4): ExTRI2; PMID 30569130
- ITGAM (integrin subunit alpha M): ExTRI2; PMID 27085528
- JUN (Jun proto-oncogene, AP-1 transcription factor subunit): ExTRI2 (6 up, 0 down); PMID 12944913, 10208431
- KDM4B (lysine demethylase 4B): ExTRI2; PMID 34938963
- KIT (KIT proto-oncogene, receptor tyrosine kinase): ExTRI2 (10 up, 2 down); PMID 29236325, 30637949, 19424569, 25860287, 23223432, 30569130, 25861270, 27144550
- KLF6 (KLF transcription factor 6): ExTRI2; PMID 24130502
- KRAS (KRas proto-oncogene, GTPase): ExTRI2; PMID 24480914
- LEF1 (lymphoid enhancer binding factor 1): ExTRI2; PMID 23713453
- LGALS3 (galectin 3): ExTRI2; PMID 31037912
- MAD2L1 (mitotic arrest deficient 2 like 1): ExTRI2; PMID 30569130
- MDM2 (MDM2 proto-oncogene): ExTRI2; PMID 20805992, 23223432
- MIR130A (microRNA 130a): ExTRI2 (2 up, 0 down); PMID 29493383
- MPL (MPL proto-oncogene, thrombopoietin receptor): ExTRI2 (2 up, 0 down); PMID 22613795, 22337712
- MTSS1 (MTSS I-BAR domain containing 1): ExTRI2 (2 up, 0 down); PMID 25996952
- NPY (neuropeptide Y): ExTRI2; PMID 36064547
- NR2F6 (nuclear receptor subfamily 2 group F member 6): ExTRI2; PMID 9465099
- NTRK1 (neurotrophic receptor tyrosine kinase 1): ExTRI2 (2 up, 0 down); PMID 15731354
- PAX5 (paired box 5): ExTRI2; PMID 23616623
- PLCG1 (phospholipase C gamma 1): ExTRI2; PMID 28978037
- PLK2 (polo like kinase 2): ExTRI2; PMID 18832181
- POU4F1 (POU class 4 homeobox 1): ExTRI2 (2 up, 0 down); PMID 20460523
- PTEN (phosphatase and tensin homolog): ExTRI2; PMID 23223432
- PTPN22 (protein tyrosine phosphatase non-receptor type 22): ExTRI2; PMID 26449661
- RBM24 (RNA binding motif protein 24): ExTRI2; PMID 34021255
- ROCK2 (Rho associated coiled-coil containing protein kinase 2): ExTRI2; PMID 37342905
- RUNX1 (RUNX family transcription factor 1): ExTRI2 (7 up, 2 down); PMID 37082605, 23223432, 20184933, 30654457, 34958111, 19175988, 28322996, 21634121 and 6 more
- RUVBL1 (RuvB like AAA ATPase 1): ExTRI2; PMID 24342949
- SETDB2 (SET domain bifurcated histone lysine methyltransferase 2): ExTRI2 (2 up, 0 down); PMID 32099474
- SH3GL1 (SH3 domain containing GRB2 like 1, endophilin A2): ExTRI2; PMID 16990610
- SIRT1 (sirtuin 1): ExTRI2 (3 up, 0 down); PMID 25687038, 27725192
- SREBF1 (sterol regulatory element binding transcription factor 1): ExTRI2; PMID 19811452
- SST (somatostatin): ExTRI2; PMID 36064547
- TCF12 (transcription factor 12): ExTRI2; PMID 19043539
- TERT (telomerase reverse transcriptase): ExTRI2 (4 up, 0 down); PMID 36820913, 20686504
- TFF1 (trefoil factor 1): ExTRI2; PMID 27522676
- TLE5 (TLE family member 5, transcriptional modulator): ExTRI2 (3 up, 0 down); PMID 21245488, 28650479
- TP53 (tumor protein p53): ExTRI2 (2 up, 0 down); PMID 20805992, 19339691
- UBASH3B (ubiquitin associated and SH3 domain containing B): ExTRI2; PMID 26449661
- VEGFA (vascular endothelial growth factor A): ExTRI2 (4 up, 0 down); PMID 28640846, 21447743, 17684492
- ZEB2 (zinc finger E-box binding homeobox 2): ExTRI2; PMID 33327558

Repressed targets (77):
- ABCB1 (ATP binding cassette subfamily B member 1): ExTRI2 (2 up, 3 down); PMID 17590361, 9584201, 15235109
- ADARB1 (adenosine deaminase RNA specific B1): ExTRI2; PMID 36796022
- AKT1 (AKT serine/threonine kinase 1): ExTRI2; PMID 35963185
- ANXA1 (annexin A1): ExTRI2; PMID 17464329
- AZU1 (azurocidin 1): ExTRI2; PMID 16652140
- BCL2 (BCL2 apoptosis regulator): ExTRI2 (7 up, 10 down); PMID 24370018, 23673926, 28395566, 8943060, 11463839, 10435586, 10208431, 16598301 and 1 more
- BCL6 (BCL6 transcription repressor): ExTRI2 (0 up, 2 down); PMID 14551142, 15377655
- BIRC3 (baculoviral IAP repeat containing 3): ExTRI2; PMID 30569130
- BPI (bactericidal permeability increasing protein): ExTRI2 (1 up, 1 down); PMID 16652140, 22261333
- C11orf21 (chromosome 11 open reading frame 21): ExTRI2 (1 up, 5 down); PMID 37082605
- CBFA2T2 (CBFA2/RUNX1 partner transcriptional co-repressor 2): ExTRI2; PMID 22443175, 9790752, 10675041
- CBFA2T3 (CBFA2/RUNX1 partner transcriptional co-repressor 3): ExTRI2; PMID 22443175, 9790752
- CBFB (core-binding factor subunit beta): ExTRI2; PMID 30569130
- CCND2 (cyclin D2): ExTRI2 (2 up, 1 down); PMID 30300583, 33217477, 19379567
- CCNG2 (cyclin G2): ExTRI2; PMID 30569130
- CDK6 (cyclin dependent kinase 6): ExTRI2 (1 up, 1 down); PMID 30569130
- CDKN2A (cyclin dependent kinase inhibitor 2A): ExTRI2 (0 up, 3 down); PMID 12732181, 28823253, 21624810
- CDKN2D (cyclin dependent kinase inhibitor 2D): ExTRI2; PMID 21624810
- CEBPA (CCAAT enhancer binding protein alpha): ExTRI2 (2 up, 15 down); PMID 23673926, 28299657, 11283671, 30476680, 15509789, 16247445, 12406909, 12472578 and 7 more
- CEBPB (CCAAT enhancer binding protein beta): ExTRI2 (0 up, 3 down); PMID 36158200, 15509789, 33609515
- CEBPE (CCAAT enhancer binding protein epsilon): ExTRI2 (2 up, 1 down); PMID 10891464, 30569130
- CFLAR (CASP8 and FADD like apoptosis regulator): ExTRI2; PMID 30569130
- CSF2 (colony stimulating factor 2): ExTRI2 (3 up, 4 down); PMID 8876234, 8545124, 20439113
- CTSG (cathepsin G): ExTRI2 (1 up, 6 down); PMID 11986950, 31826021, 16652140, 22641217
- DCTN6 (dynactin subunit 6): ExTRI2 (1 up, 1 down); PMID 16741927
- EGR1 (early growth response 1): ExTRI2 (1 up, 1 down); PMID 24314118
- ELANE (elastase, neutrophil expressed): ExTRI2; PMID 16247445, 31826021
- ELF4 (E74 like ETS transcription factor 4): ExTRI2; PMID 16581786
- EYA4 (EYA transcriptional coactivator and phosphatase 4): ExTRI2; PMID 27231175
- FOS (Fos proto-oncogene, AP-1 transcription factor subunit): ExTRI2 (1 up, 1 down); PMID 10100620
- GATA1 (GATA binding protein 1): ExTRI2; PMID 16540647
- GFI1 (growth factor independent 1 transcriptional repressor): ExTRI2; PMID 16966434
- HLTF (helicase like transcription factor): ExTRI2; PMID 26802049
- ID2 (inhibitor of DNA binding 2): ExTRI2 (0 up, 2 down); PMID 24980046, 30569130
- IGFBP7 (insulin like growth factor binding protein 7): ExTRI2 (1 up, 1 down); PMID 16652140, 22261333
- IKZF1 (IKAROS family zinc finger 1): ExTRI2; PMID 30569130
- IL3 (interleukin 3): ExTRI2, TRRUST (2 up, 7 down); PMID 15735013, 24300456, 23321683, 17389244, 9036972, 10207087, 17891169
- ITGA2B (integrin subunit alpha 2b): ExTRI2; PMID 15556282
- ITGAL (integrin subunit alpha L): ExTRI2; PMID 12855590
- ITGAX (integrin subunit alpha X): ExTRI2; PMID 12935984
- ITGB2 (integrin subunit beta 2): ExTRI2; PMID 12855590
- JMJD6 (jumonji domain containing 6, arginine demethylase and lysine hydroxylase): ExTRI2; PMID 30569130
- KLF4 (KLF transcription factor 4): ExTRI2 (1 up, 2 down); PMID 30792202
- LAT2 (linker for activation of T cells family member 2): ExTRI2 (2 up, 9 down); PMID 21577204, 24456692, 24586690, 21488857, 15489901
- LIFR (LIF receptor subunit alpha): ExTRI2; PMID 26060100
- LITAF (lipopolysaccharide induced TNF factor): ExTRI2; PMID 21836606
- LYZ (lysozyme): ExTRI2 (0 up, 5 down); PMID 17000900, 16652140
- MEIS1 (Meis homeobox 1): ExTRI2 (0 up, 2 down); PMID 15103390, 30709863
- MIR193A (microRNA 193a): ExTRI2; PMID 23223432
- MIR223 (microRNA 223): ExTRI2 (0 up, 4 down); PMID 17996649, 18416028
- MIR9-1 (microRNA 9-1): ExTRI2 (1 up, 1 down); PMID 27770540
- MNAT1 (MNAT1 component of CDK activating kinase): ExTRI2; PMID 17058450
- MPO (myeloperoxidase): ExTRI2 (1 up, 1 down); PMID 11986950, 18687517
- MS4A3 (membrane spanning 4-domains A3): ExTRI2; PMID 16652140
- MYC (MYC proto-oncogene, bHLH transcription factor): ExTRI2 (1 up, 1 down); PMID 28395566, 15024077
- NF1 (neurofibromin 1): ExTRI2; PMID 15988004
- NUCB2 (nucleobindin 2): ExTRI2 (0 up, 3 down); PMID 20030931
- OGG1 (8-oxoguanine DNA glycosylase): ExTRI2; PMID 20023702
- PKM (pyruvate kinase M1/2): ExTRI2; PMID 28092997
- PTPRC (protein tyrosine phosphatase receptor type C): ExTRI2; PMID 23812420
- RBM15 (RNA binding motif protein 15): ExTRI2; PMID 27118388
- RNASE2 (ribonuclease A family member 2): ExTRI2; PMID 16652140
- RPP14 (ribonuclease P/MRP subunit p14): ExTRI2 (0 up, 7 down); PMID 23673926, 12091906, 15556282, 16162359
- RUNX2 (RUNX family transcription factor 2): ExTRI2 (1 up, 1 down); PMID 16195230
- RUNX3 (RUNX family transcription factor 3): ExTRI2; PMID 18663147
- SELPLG (selectin P ligand): ExTRI2; PMID 25867177
- SFRP1 (secreted frizzled related protein 1): ExTRI2; PMID 22031861
- SLA (Src like adaptor): ExTRI2; PMID 16652140
- SLC7A5 (solute carrier family 7 member 5): ExTRI2; PMID 25861270
- SPI1 (Spi-1 proto-oncogene): ExTRI2 (1 up, 5 down); PMID 12393465, 36158200, 33971010, 34010414, 17692541, 22261333
- SPP1 (secreted phosphoprotein 1): ExTRI2; PMID 16195230
- THAP10 (THAP domain containing 10): ExTRI2 (1 up, 2 down); PMID 28539478
- TNFSF10 (TNF superfamily member 10): ExTRI2 (2 up, 2 down); PMID 23492767, 34958111
- UBXN8 (UBX domain protein 8): ExTRI2 (1 up, 1 down); PMID 34921223
- USP18 (ubiquitin specific peptidase 18): ExTRI2; PMID 15342634, 10777664
- WDR83 (WD repeat domain 83): ExTRI2; PMID 17058450
- YTHDF2 (YTH N6-methyladenosine RNA binding protein F2): ExTRI2; PMID 33958724

Targets with no sign in the literature, given a positive sign by the database's default rules (25):
- CSF1R (colony stimulating factor 1 receptor): ExTRI2; PMID 12773394
- WT1 (WT1 transcription factor): ExTRI2; PMID 10422290
- TGFB2 (transforming growth factor beta 2): ExTRI2; PMID 28640846
- HDAC3 (histone deacetylase 3): ExTRI2; PMID 23223432
- TYROBP (transmembrane immune signaling adaptor TYROBP): ExTRI2; PMID 25928846
- CD44 (CD44 molecule (IN blood group)): ExTRI2; PMID 17657222
- CD34 (CD34 molecule): ExTRI2; PMID 16652140
- KMT2A (lysine methyltransferase 2A): ExTRI2; PMID 16990610
- ZFP36L2 (ZFP36 like 2 zinc finger CCCH-type): ExTRI2; PMID 29518627
- BAALC (BAALC binder of MAP3K1 and KLF4): ExTRI2; PMID 16652140
- BMP4 (bone morphogenetic protein 4): ExTRI2; PMID 28640846
- HMGA2 (high mobility group AT-hook 2): ExTRI2; PMID 30709863
- EP300 (EP300 lysine acetyltransferase): ExTRI2; PMID 25928846
- NRAS (NRAS proto-oncogene, GTPase): ExTRI2; PMID 16025155
- HIF1A (hypoxia inducible factor 1 subunit alpha): ExTRI2; PMID 34369622
- RHOB (ras homolog family member B): ExTRI2; PMID 29472719
- RASSF2 (Ras association domain family member 2): ExTRI2; PMID 32029705
- GATA2 (GATA binding protein 2): ExTRI2; PMID 25286696
- PRG2 (proteoglycan 2, pro eosinophil major basic protein): ExTRI2; PMID 16652140
- LAPTM5 (lysosomal protein transmembrane 5): ExTRI2; PMID 25928846
- FOXO3 (forkhead box O3): ExTRI2; PMID 37341821
- FBXO32 (F-box protein 32): ExTRI2; PMID 21540640
- CD33 (CD33 molecule): ExTRI2; PMID 27587249
- CNST (consortin, connexin sorting protein): ExTRI2; PMID 35662693
- TSPAN7 (tetraspanin 7): ExTRI2; PMID 16652140

Regulator: RUNX1T1 (RUNX1 partner transcriptional co-repressor 1)
